Organism: Homo sapiens
Source: CollecTRI2
Regulator class: candidate transcription cofactor
Content: signed links from curated resources and from text mining of abstracts (ExTRI2); counts in brackets are statements of an increase or a decrease

Activated targets (6):
- AKT1 (AKT serine/threonine kinase 1): ExTRI2; PMID 29304536
- EGF (epidermal growth factor): ExTRI2; PMID 29861470
- GRIN1 (glutamate ionotropic receptor NMDA type subunit 1): ExTRI2 (2 up, 0 down); PMID 37605933
- NPPA (natriuretic peptide A): ExTRI2; PMID 10655507
- SIRT1 (sirtuin 1): ExTRI2; PMID 32000560
- TGFB1 (transforming growth factor beta 1): ExTRI2; PMID 16932899, 23257211

Repressed targets (13):
- NR4A1 (nuclear receptor subfamily 4 group A member 1): ExTRI2 (2 up, 3 down); PMID 10933397, 11385620, 10531067
- SNAI1 (snail family transcriptional repressor 1): ExTRI2 (0 up, 2 down); PMID 27863213
- MEF2B (myocyte enhancer factor 2B): ExTRI2 (0 up, 2 down); PMID 35528192
- IL2 (interleukin 2): ExTRI2 (1 up, 2 down); PMID 25883698, 9655484, 14722108, 14709642
- KCND2 (potassium voltage-gated channel subfamily D member 2): ExTRI2; PMID 17060317
- VEGFA (vascular endothelial growth factor A): ExTRI2 (0 up, 2 down); PMID 21886838, 16162193
- TP53 (tumor protein p53): ExTRI2 (1 up, 4 down); PMID 26400065, 19668210, 23303793
- CTSB (cathepsin B): ExTRI2; PMID 12033493
- ABCB1 (ATP binding cassette subfamily B member 1): ExTRI2 (0 up, 2 down); PMID 15927895
- MEF2A (myocyte enhancer factor 2A): ExTRI2 (0 up, 10 down); PMID 10531067, 17172641, 10933397, 10825153
- MEF2D (myocyte enhancer factor 2D): ExTRI2; PMID 16264271
- AKT1S1 (AKT1 substrate 1): ExTRI2; PMID 21886838
- BCL2L1 (BCL2 like 1): ExTRI2 (1 up, 1 down); PMID 29304536

Targets with no sign in the literature, given a negative sign by the database's default rules (2):
- CYP11B2 (cytochrome P450 family 11 subfamily B member 2): ExTRI2; PMID 23257211
- LCN2 (lipocalin 2): ExTRI2; PMID 24521021

Regulator: CABIN1 (calcineurin binding protein 1)
